# Myosin heavy chains, class II (MYH)
Class: enzyme

Members:
- myosin heavy chain 9: MYH9 (myosin heavy chain 9)